Compound: D-Fucosamine
KEGG compound C15478
Also called: 2-Amino-2,6-dideoxy-D-galactose

[Properties]
- Formula: C6H13NO4
- Exact mass: 163.0845
- Mol weight: 163.1717

[Classification]
- Compounds with biological roles > Carbohydrates > Monosaccharides > Amino sugars

[Cross-references]
- CAS: 6931-59-5
- PubChem: 17396472
- ChEBI: 79970
- NIKKAJI: J14.867I
